Type: protein
Organism: Homo sapiens

Curated causal relations that act on it:
RORB (Nuclear receptor ROR-beta) increases the expression of [this protein] by transcriptional regulation.
  Evidence (PMID 19381306; Mus musculus, retina): These observations indicate that RORβ is required for the induction of S opsin and support the conclusion that RORβ regulates Opn1sw transcription in a direct manner through ROREs within its proximal promoter region. In addition, they explain the greatly diminished expression of Opn1sw observed in the retina of RORβ-/- mice.

Regulated entity: OPN1MW
Identifier: P04001
Protein name: Medium-wave-sensitive opsin 1